1-O-alkyl-2-acyl-glycero-3-phospho-L-serine
===========================================

SwissLipids class SLM:000001165.
Abbreviation: PS(O-)
Synonyms: Phosphatidylserine (O-)
Parent class: Monoalkylmonoacylglycero-3-phospho-L-serine
Formula: C7H11NO9PR2
SMILES: [NH3+][C@@H](COP([O-])(=O)OCC(CO[*])OC([*])=O)C([O-])=O
ChEBI: CHEBI:78224
Subclasses: 1-O-alkyl-2-acyl-sn-glycero-3-phospho-L-serine
Lipid structures in the class: 1024